APS1 (SGD:S000004160)
GO-CAM causal activity model. Organism: Saccharomyces cerevisiae S288C.

Annotated activities:
- APS1 has no recorded molecular function [GO_REF:0000015]
- APS1 acts in Golgi to vacuole transport [PMID 17003107]
Other statements:
- APS1 (part of AP-1 adaptor complex) [PMID 10564262]